Pathway figure: Diverse APJ signaling pathways activated by prolonged mechanical load or apelin
Paper: Stretch-Induced Biased Signaling in Angiotensin II Type 1 and Apelin Receptors for the Mediation of Cardiac Contractility and Hypertrophy. Kinya Seo, et al. Front Physiol. 2020;11:181. PMC7082839, F7
Possible Homo sapiens genes, matched automatically to the figure's text: MTOR, RYR2, PLN
Possible Mus musculus genes, matched automatically to the figure's text: ac, Pt, Mtor, Ryr2, Pln

Caption: Diverse APJ signaling pathways activated by prolonged mechanical load or apelin. APJ translates apelin and stretch stimuli into distinct downstream signaling pathways. Apelin stimulation induces Gαi-dependent signaling to promote physiological hypertrophy and prosurvival signaling through the activation of Akt–mTOR and ERK1/2 (blue arrows). Gαi also inhibits deleterious cAMP–PKA pathway to serve a cardioprotective role (black dashed arrows). On the other hand, membrane stretch activates a β-arrestin-dependent program that results in pathological hypertrophy although the detailed downstream mechanisms are unresolved (red arrows). Importantly, there is a functional interplay between apelin- and stretch-dependent APJ signaling, in which apelin–APJ signaling blunts stretch-induced pathological signaling while stretch–APJ signaling interferes with apelin-induced Gαi activation. Although the apelin–APJ system involves Gαq-dependent signaling pathway (), the relevance of this pathway to pathological hypertrophy has not been examined.
